MNXR123110: RXN0-1261.c

Reaction: bis-4-nitrophenyl phosphate (MNXM16363) + H2O (WATER) = 3 H(+) (MNXM1) + 4-nitrophenyl phosphate (MNXM3867) + 4-nitrophenol (MNXM526)
Mass and charge balanced.
EC numbers: 3.1; 3.1.3.5 (5'-nucleotidase); 3.1.4.1 (phosphodiesterase I); 3.1.4.16 (2',3'-cyclic-nucleotide 2'-phosphodiesterase); 3.1.4.17 (3',5'-cyclic-nucleotide phosphodiesterase); 3.1.4.39 (alkylglycerophosphoethanolamine phosphodiesterase); 3.1.4.4 (phospholipase D); 3.6.1.9 (nucleotide diphosphatase); 3.6.2.1 (adenylylsulfatase)

The same reaction in each source database:
- MetaCyc RXN0-1261: bis(p-nitrophenyl) phosphate + H2O = 2 H+ + 4-nitrophenyl phosphate + 4-nitrophenol
- SABIO-RK 6769: H2O + Bis-4-nitrophenyl phosphate = 4-Nitrophenyl phosphate + p-Nitrophenol
- ModelSEED rxn25985 (RXN0-1261.c): H2O + Bis-4-nitrophenyl phosphate = H+ + PNP + 4-Nitrophenyl phosphate
